Reaction: ATP:myosin-light-chain O-phosphotransferase
KEGG reaction R03150

Equation:
ATP + Myosin light chain <=> ADP + Myosin light chain phosphate

Compounds:
* ATP (C00002, C10H16N5O13P3)
* ADP (C00008, C10H15N5O10P2)
* Myosin light chain (C01003, C4H6N2O3R2)
* Myosin light chain phosphate (C03875, C4H7N2O6PR2)

Substrate-product pairs:
* ATP / ADP (RC00002)
* Myosin light chain / Myosin light chain phosphate (RC00017)

Enzymes:
* myosin-light-chain kinase (EC 2.7.11.18)

Cross-references:
* RHEA: 22007
